Tryptophan metabolic pathways
Bacterial tryptophan metabolites in cancer and atherosclerosis: insights for a role in immune checkpoint inhibition. T Dormans, et al. Essays Biochem. 2026 Apr;69(6). PMC13137676, F2

Overview of tryptophan metabolic pathways
